# Acute Promyelocytic Leukemia
Organism: Homo sapiens
Source: DisGeNet, disease

Members (40):
AKT1, AQP9, ASXL1, BIRC5, CD44, CEBPA, CEBPE, DEFA3, DNMT3A, F3, FIP1L1, FLT3, FNDC3B, GLI1, GLI2, IDH1, IDH2, IFNG, IL17A, IRF2BP2, ITGAL, ITGAM, ITGAX, ITGB2, KIT, NABP1, NPM1, NRAS, NUMA1, PML, PRKAR1A, RAP1GAP, RARA, SMO, STAT5B, TBL1XR1, TET2, THBD, WT1, ZBTB16